Organism: Helicobacter pylori (strain HPAG1)

Sub-pathway: protoheme from protoporphyrin-IX
Step 1 of 1: Ferrochelatase, gene hemH (HPAG1_1016), UniProt Q1CSI9, EC 4.98.1.1
  heme b + 2 H(+) = protoporphyrin IX + Fe(2+) [RHEA:22584]
  Location: Cytoplasm
  Evidence for the pathway: by sequence model

Pathway: protoheme biosynthesis (porphyrin-containing compound metabolism) in Helicobacter pylori (strain HPAG1).
